MNXR148080: 3',5'-cyclic-nucleotide 5'-nucleotidohydrolase

Reaction: 3',5'-Cyclic nucleotide + H2O = Nucleoside 5'-phosphate
Not balanced or not checked.
EC numbers: 3.1.4.17 (3',5'-cyclic-nucleotide phosphodiesterase)

The same reaction in each source database:
- KEGG R03259 (3',5'-cyclic-nucleotide 5'-nucleotidohydrolase): 3',5'-Cyclic nucleotide + H2O <=> Nucleoside 5'-phosphate
